Ugt2b10, UDP glucuronosyltransferase 2 family, polypeptide B10 (Rattus norvegicus)
============================================================

Lipid-related gene in the LIPID MAPS Proteome Database (LMP013254). Gene ID 305264. UniProt D4A132.

Synonyms: Ugt2b34;
Alternate names: UDP-glucuronosyltransferase 2B10; UDP glycosyltransferase 2 family, polypeptide B10; UDP glucuronosyltransferase 2 family, polypeptide B34;
Map Location: 14p21
Similarity: Belongs to the UDP-glycosyltransferase family
KEGG pathways: Ascorbate and aldarate metabolism; Ascorbate biosynthesis, animals, glucose-1P => ascorbate; Chemical carcinogenesis; Drug metabolism - cytochrome P450; Drug metabolism - other enzymes; Glucuronate pathway (uronate pathway); Metabolic pathways; Metabolism of xenobiotics by cytochrome P450; Pentose and glucuronate interconversions; Porphyrin and chlorophyll metabolism; Retinol metabolism; Starch and sucrose metabolism; Steroid hormone biosynthesis
GO function: transferase activity, transferring hexosyl groups (IEA)
Domains: UDP-glucuronosyl/UDP-glucosyltransferase